Pathway: putrescine biosynthesis via agmatine pathway
Organism: Escherichia coli O9:H4 (strain HS)

Class: Amine and polyamine biosynthesis

Sub-pathway: putrescine from agmatine
Step 1 of 1: Agmatinase, gene speB (EcHS_A3095), UniProt A8A477, EC 3.5.3.11
  agmatine + H2O = urea + putrescine [RHEA:13929]
  Cofactors: Mn(2+)
  Evidence for the pathway: by sequence model
